Curated chemical-gene interactions, Comparative Toxicogenomics Database
Organism: Danio rerio

The compound results in decreased activity of protein:
- cyp26b1, cyp26c1 (PMID 17164423)

Interactions in context:
- 4-(diethylamino)benzaldehyde inhibits the reaction [the compound results in decreased activity of CYP26B1 protein] (PMID 17164423)
- 4-(diethylamino)benzaldehyde inhibits the reaction [the compound results in decreased activity of CYP26C1 protein] (PMID 17164423)

Effects on cell and tissue processes:
- the compound affects cellular response to chemical stimulus, in Hepatocytes, Cell Line, Intracellular Space (PMID 35608517)
- [the compound affects cellular response to chemical stimulus] which results in decreased metabolism of Isotretinoin analog, in Hepatocytes, Cell Line, Intracellular Space (PMID 35608517)
- [[the compound affects cellular response to chemical stimulus] which results in decreased metabolism of Isotretinoin analog] which results in increased abundance of Isotretinoin analog, in Hepatocytes, Cell Line, Intracellular Space (PMID 35608517)
- [the compound affects cellular response to chemical stimulus] which results in decreased metabolism of Tretinoin, in Hepatocytes, Cell Line, Intracellular Space (PMID 35608517)
- [[the compound affects cellular response to chemical stimulus] which results in decreased metabolism of Tretinoin] which results in increased abundance of Tretinoin, in Hepatocytes, Cell Line, Intracellular Space (PMID 35608517)
- [the compound affects cellular response to chemical stimulus] which results in increased abundance of Isotretinoin analog, in Hepatocytes, Cell Line, Intracellular Space (PMID 35608517)
- [the compound affects cellular response to chemical stimulus] which results in increased abundance of Tretinoin, in Hepatocytes, Cell Line, Intracellular Space (PMID 35608517)

Compound: R 115866 (MeSH C406527)
